Regulation of CHOP
Transcription Factor C/EBP Homologous Protein in Health and Diseases. Yuan Yang, et al. Front Immunol. 2017;8:1612. PMC5712004, F2

Regulation of CHOP. The three signaling branches of UPR lead to CHOP transcription respectively. Once activated via dimerization and trans-autophosphorylation, PERK phosphorylates eIF2α, which enables ATF4 translation. Subsequently, CHOP is activated by ATF4 trafficking to the nucleus. In the presence of misfolded proteins, ATF6α translocates to the Golgi apparatus where it was processed by the protease SP1 and SP2, thus producing a cytosolic fragment ATF6f to regulate CHOP activation in the nucleus. Activation of IRE1α RNase domain processes unspliced XBP1 mRNA to create activated XBP1(s), which enters the nucleus and controls the expression of CHOP. Another pathway involves ISR. This response is initiated with GCN2, PKR, HRI, and PEAK that converge on the phospho-eIF2α/ATF4 pathway and CHOP induction ensues. A ROS-dependent mechanism also activates CHOP via MAPKs. CHOP, C/EBP homologous protein; UPR, unfolded protein response; ISR, integrated stress response; ATF, activating transcription factor; ATF6α, activating transcription factor 6α; PERK, PRKR-like ER kinase; XBP1, X box-binding protein 1; GCN2, general control nonderepressible 2; PKR, RNA-dependent protein kinase; HRI, heme regulated inhibitor; ROS, reactive oxygen species; MAPKs, mitogen-activated protein kinases; eIF2α, eukaryotic translation initiator factor 2α.
